HADHB, hydroxyacyl-CoA dehydrogenase/3-ketoacyl-CoA thiolase/enoyl-CoA hydratase (trifunctional protein), beta subunit (Macaca mulatta)

Lipid-related gene in the LIPID MAPS Proteome Database (LMP014201). Gene ID 698025.

Alternate names: hydroxyacyl-CoA dehydrogenase/3-ketoacyl-CoA thiolase/enoyl-CoA hydratase (trifunctional protein), beta subunit; hydroxyacyl-Coenzyme A dehydrogenase/3-ketoacyl-Coenzyme A thiolase/enoyl-Coenzyme A hydratase (trifunctional protein), beta subunit;
Map Location: chromosome:13